Pathway: oxidative phosphorylation
Organism: Thunnus obesus (Bigeye tuna)

Class: Energy metabolism

Member: Cytochrome c oxidase subunit 4 isoform 2, mitochondrial, UniProt P80971
  Location: Mitochondrion inner membrane; Single-pass membrane protein
  Function: Component of the cytochrome c oxidase, the last enzyme in the mitochondrial electron transport chain which drives oxidative phosphorylation. The respiratory chain contains 3 multisubunit complexes succinate dehydrogenase (complex II, CII), ubiquinol-cytochrome c oxidoreductase (cytochrome b-c1 complex, complex III, CIII) and cytochrome c oxidase (complex IV, CIV), that cooperate to transfer electrons derived from NADH and succinate to molecular oxygen, creating an electrochemical gradient over the inner membrane that drives transmembrane transport and the ATP synthase. Cytochrome c oxidase is the component of the respiratory chain that catalyzes the reduction of oxygen to water. Electrons originating from reduced cytochrome c in the intermembrane space (IMS) are transferred via the dinuclear copper A center (CU(A)) of subunit 2 and heme A of subunit 1 to the active site in subunit 1, a binuclear center (BNC) formed by heme A3 and copper B (CU(B)). The BNC reduces molecular oxygen to 2 water molecules using 4 electrons from cytochrome c in the IMS and 4 protons from the mitochondrial matrix.
  Evidence for the pathway: by similarity
Member: Cytochrome c oxidase subunit 5A-1, mitochondrial, UniProt P80972
  Location: Mitochondrion inner membrane; Peripheral membrane protein; Matrix side
  Function: Component of the cytochrome c oxidase, the last enzyme in the mitochondrial electron transport chain which drives oxidative phosphorylation. The respiratory chain contains 3 multisubunit complexes succinate dehydrogenase (complex II, CII), ubiquinol-cytochrome c oxidoreductase (cytochrome b-c1 complex, complex III, CIII) and cytochrome c oxidase (complex IV, CIV), that cooperate to transfer electrons derived from NADH and succinate to molecular oxygen, creating an electrochemical gradient over the inner membrane that drives transmembrane transport and the ATP synthase. Cytochrome c oxidase is the component of the respiratory chain that catalyzes the reduction of oxygen to water. Electrons originating from reduced cytochrome c in the intermembrane space (IMS) are transferred via the dinuclear copper A center (CU(A)) of subunit 2 and heme A of subunit 1 to the active site in subunit 1, a binuclear center (BNC) formed by heme A3 and copper B (CU(B)). The BNC reduces molecular oxygen to 2 water molecules using 4 electrons from cytochrome c in the IMS and 4 protons from the mitochondrial matrix.
  Evidence for the pathway: by similarity
Member: Cytochrome c oxidase subunit 5A-2, mitochondrial, UniProt P80973
  Location: Mitochondrion inner membrane; Peripheral membrane protein; Matrix side
  Function: Component of the cytochrome c oxidase, the last enzyme in the mitochondrial electron transport chain which drives oxidative phosphorylation. The respiratory chain contains 3 multisubunit complexes succinate dehydrogenase (complex II, CII), ubiquinol-cytochrome c oxidoreductase (cytochrome b-c1 complex, complex III, CIII) and cytochrome c oxidase (complex IV, CIV), that cooperate to transfer electrons derived from NADH and succinate to molecular oxygen, creating an electrochemical gradient over the inner membrane that drives transmembrane transport and the ATP synthase. Cytochrome c oxidase is the component of the respiratory chain that catalyzes the reduction of oxygen to water. Electrons originating from reduced cytochrome c in the intermembrane space (IMS) are transferred via the dinuclear copper A center (CU(A)) of subunit 2 and heme A of subunit 1 to the active site in subunit 1, a binuclear center (BNC) formed by heme A3 and copper B (CU(B)). The BNC reduces molecular oxygen to 2 water molecules using 4 electrons from cytochrome c in the IMS and 4 protons from the mitochondrial matrix.
  Evidence for the pathway: by similarity
Member: Cytochrome c oxidase subunit 5B, mitochondrial, UniProt P80974
  Location: Mitochondrion inner membrane; Peripheral membrane protein; Matrix side
  Function: Component of the cytochrome c oxidase, the last enzyme in the mitochondrial electron transport chain which drives oxidative phosphorylation. The respiratory chain contains 3 multisubunit complexes succinate dehydrogenase (complex II, CII), ubiquinol-cytochrome c oxidoreductase (cytochrome b-c1 complex, complex III, CIII) and cytochrome c oxidase (complex IV, CIV), that cooperate to transfer electrons derived from NADH and succinate to molecular oxygen, creating an electrochemical gradient over the inner membrane that drives transmembrane transport and the ATP synthase. Cytochrome c oxidase is the component of the respiratory chain that catalyzes the reduction of oxygen to water. Electrons originating from reduced cytochrome c in the intermembrane space (IMS) are transferred via the dinuclear copper A center (CU(A)) of subunit 2 and heme A of subunit 1 to the active site in subunit 1, a binuclear center (BNC) formed by heme A3 and copper B (CU(B)). The BNC reduces molecular oxygen to 2 water molecules using 4 electrons from cytochrome c in the IMS and 4 protons from the mitochondrial matrix.
  Evidence for the pathway: by similarity
Member: Cytochrome c oxidase subunit 6A, mitochondrial, UniProt P80975
  Location: Mitochondrion inner membrane; Single-pass membrane protein
  Function: Component of the cytochrome c oxidase, the last enzyme in the mitochondrial electron transport chain which drives oxidative phosphorylation. The respiratory chain contains 3 multisubunit complexes succinate dehydrogenase (complex II, CII), ubiquinol-cytochrome c oxidoreductase (cytochrome b-c1 complex, complex III, CIII) and cytochrome c oxidase (complex IV, CIV), that cooperate to transfer electrons derived from NADH and succinate to molecular oxygen, creating an electrochemical gradient over the inner membrane that drives transmembrane transport and the ATP synthase. Cytochrome c oxidase is the component of the respiratory chain that catalyzes the reduction of oxygen to water. Electrons originating from reduced cytochrome c in the intermembrane space (IMS) are transferred via the dinuclear copper A center (CU(A)) of subunit 2 and heme A of subunit 1 to the active site in subunit 1, a binuclear center (BNC) formed by heme A3 and copper B (CU(B)). The BNC reduces molecular oxygen to 2 water molecules unsing 4 electrons from cytochrome c in the IMS and 4 protons from the mitochondrial matrix.
  Evidence for the pathway: by similarity
Member: Cytochrome c oxidase subunit 6B, UniProt P80976
  Location: Mitochondrion inner membrane; Peripheral membrane protein; Intermembrane side
  Function: Component of the cytochrome c oxidase, the last enzyme in the mitochondrial electron transport chain which drives oxidative phosphorylation. The respiratory chain contains 3 multisubunit complexes succinate dehydrogenase (complex II, CII), ubiquinol-cytochrome c oxidoreductase (cytochrome b-c1 complex, complex III, CIII) and cytochrome c oxidase (complex IV, CIV), that cooperate to transfer electrons derived from NADH and succinate to molecular oxygen, creating an electrochemical gradient over the inner membrane that drives transmembrane transport and the ATP synthase. Cytochrome c oxidase is the component of the respiratory chain that catalyzes the reduction of oxygen to water. Electrons originating from reduced cytochrome c in the intermembrane space (IMS) are transferred via the dinuclear copper A center (CU(A)) of subunit 2 and heme A of subunit 1 to the active site in subunit 1, a binuclear center (BNC) formed by heme A3 and copper B (CU(B)). The BNC reduces molecular oxygen to 2 water molecules using 4 electrons from cytochrome c in the IMS and 4 protons from the mitochondrial matrix.
  Evidence for the pathway: by similarity
Member: Cytochrome c oxidase subunit 6C-1, UniProt P80977
  Location: Mitochondrion inner membrane; Single-pass membrane protein
  Function: Component of the cytochrome c oxidase, the last enzyme in the mitochondrial electron transport chain which drives oxidative phosphorylation. The respiratory chain contains 3 multisubunit complexes succinate dehydrogenase (complex II, CII), ubiquinol-cytochrome c oxidoreductase (cytochrome b-c1 complex, complex III, CIII) and cytochrome c oxidase (complex IV, CIV), that cooperate to transfer electrons derived from NADH and succinate to molecular oxygen, creating an electrochemical gradient over the inner membrane that drives transmembrane transport and the ATP synthase. Cytochrome c oxidase is the component of the respiratory chain that catalyzes the reduction of oxygen to water. Electrons originating from reduced cytochrome c in the intermembrane space (IMS) are transferred via the dinuclear copper A center (CU(A)) of subunit 2 and heme A of subunit 1 to the active site in subunit 1, a binuclear center (BNC) formed by heme A3 and copper B (CU(B)). The BNC reduces molecular oxygen to 2 water molecules using 4 electrons from cytochrome c in the IMS and 4 protons from the mitochondrial matrix.
  Evidence for the pathway: by similarity
Member: Cytochrome c oxidase subunit 6C-2, UniProt P80978
  Location: Mitochondrion inner membrane; Single-pass membrane protein
  Function: Component of the cytochrome c oxidase, the last enzyme in the mitochondrial electron transport chain which drives oxidative phosphorylation. The respiratory chain contains 3 multisubunit complexes succinate dehydrogenase (complex II, CII), ubiquinol-cytochrome c oxidoreductase (cytochrome b-c1 complex, complex III, CIII) and cytochrome c oxidase (complex IV, CIV), that cooperate to transfer electrons derived from NADH and succinate to molecular oxygen, creating an electrochemical gradient over the inner membrane that drives transmembrane transport and the ATP synthase. Cytochrome c oxidase is the component of the respiratory chain that catalyzes the reduction of oxygen to water. Electrons originating from reduced cytochrome c in the intermembrane space (IMS) are transferred via the dinuclear copper A center (CU(A)) of subunit 2 and heme A of subunit 1 to the active site in subunit 1, a binuclear center (BNC) formed by heme A3 and copper B (CU(B)). The BNC reduces molecular oxygen to 2 water molecules using 4 electrons from cytochrome c in the IMS and 4 protons from the mitochondrial matrix.
  Evidence for the pathway: by similarity
Member: Cytochrome c oxidase subunit 7A, mitochondrial, UniProt P80979
  Location: Mitochondrion inner membrane; Single-pass membrane protein
  Function: Component of the cytochrome c oxidase, the last enzyme in the mitochondrial electron transport chain which drives oxidative phosphorylation. The respiratory chain contains 3 multisubunit complexes succinate dehydrogenase (complex II, CII), ubiquinol-cytochrome c oxidoreductase (cytochrome b-c1 complex, complex III, CIII) and cytochrome c oxidase (complex IV, CIV), that cooperate to transfer electrons derived from NADH and succinate to molecular oxygen, creating an electrochemical gradient over the inner membrane that drives transmembrane transport and the ATP synthase. Cytochrome c oxidase is the component of the respiratory chain that catalyzes the reduction of oxygen to water. Electrons originating from reduced cytochrome c in the intermembrane space (IMS) are transferred via the dinuclear copper A center (CU(A)) of subunit 2 and heme A of subunit 1 to the active site in subunit 1, a binuclear center (BNC) formed by heme A3 and copper B (CU(B)). The BNC reduces molecular oxygen to 2 water molecules using 4 electrons from cytochrome c in the IMS and 4 protons from the mitochondrial matrix.
  Evidence for the pathway: by similarity
Member: Cytochrome c oxidase subunit 7B-heart, mitochondrial, UniProt P80980, EC 7.1.1.9
  4 Fe(II)-[cytochrome c] + O2 + 8 H(+)(in) = 4 Fe(III)-[cytochrome c] + 2 H2O + 4 H(+)(out) [RHEA:11436]
  Location: Mitochondrion inner membrane; Single-pass membrane protein
  Function: Component of the cytochrome c oxidase, the last enzyme in the mitochondrial electron transport chain which drives oxidative phosphorylation. The respiratory chain contains 3 multisubunit complexes succinate dehydrogenase (complex II, CII), ubiquinol-cytochrome c oxidoreductase (cytochrome b-c1 complex, complex III, CIII) and cytochrome c oxidase (complex IV, CIV), that cooperate to transfer electrons derived from NADH and succinate to molecular oxygen, creating an electrochemical gradient over the inner membrane that drives transmembrane transport and the ATP synthase. Cytochrome c oxidase is the component of the respiratory chain that catalyzes the reduction of oxygen to water. Electrons originating from reduced cytochrome c in the intermembrane space (IMS) are transferred via the dinuclear copper A center (CU(A)) of subunit 2 and heme A of subunit 1 to the active site in subunit 1, a binuclear center (BNC) formed by heme A3 and copper B (CU(B)). The BNC reduces molecular oxygen to 2 water molecules using 4 electrons from cytochrome c in the IMS and 4 protons from the mitochondrial matrix.
  Evidence for the pathway: by similarity
Member: Cytochrome c oxidase subunit 7B-liver, mitochondrial, UniProt P80981, EC 7.1.1.9
  4 Fe(II)-[cytochrome c] + O2 + 8 H(+)(in) = 4 Fe(III)-[cytochrome c] + 2 H2O + 4 H(+)(out) [RHEA:11436]
  Location: Mitochondrion inner membrane; Single-pass membrane protein
  Function: Component of the cytochrome c oxidase, the last enzyme in the mitochondrial electron transport chain which drives oxidative phosphorylation. The respiratory chain contains 3 multisubunit complexes succinate dehydrogenase (complex II, CII), ubiquinol-cytochrome c oxidoreductase (cytochrome b-c1 complex, complex III, CIII) and cytochrome c oxidase (complex IV, CIV), that cooperate to transfer electrons derived from NADH and succinate to molecular oxygen, creating an electrochemical gradient over the inner membrane that drives transmembrane transport and the ATP synthase. Cytochrome c oxidase is the component of the respiratory chain that catalyzes the reduction of oxygen to water. Electrons originating from reduced cytochrome c in the intermembrane space (IMS) are transferred via the dinuclear copper A center (CU(A)) of subunit 2 and heme A of subunit 1 to the active site in subunit 1, a binuclear center (BNC) formed by heme A3 and copper B (CU(B)). The BNC reduces molecular oxygen to 2 water molecules using 4 electrons from cytochrome c in the IMS and 4 protons from the mitochondrial matrix.
  Evidence for the pathway: by similarity
Member: Cytochrome c oxidase polypeptide 7C, mitochondrial, UniProt P80982
  Location: Mitochondrion inner membrane; Single-pass membrane protein
  Function: Component of the cytochrome c oxidase, the last enzyme in the mitochondrial electron transport chain which drives oxidative phosphorylation. The respiratory chain contains 3 multisubunit complexes succinate dehydrogenase (complex II, CII), ubiquinol-cytochrome c oxidoreductase (cytochrome b-c1 complex, complex III, CIII) and cytochrome c oxidase (complex IV, CIV), that cooperate to transfer electrons derived from NADH and succinate to molecular oxygen, creating an electrochemical gradient over the inner membrane that drives transmembrane transport and the ATP synthase. Cytochrome c oxidase is the component of the respiratory chain that catalyzes the reduction of oxygen to water. Electrons originating from reduced cytochrome c in the intermembrane space (IMS) are transferred via the dinuclear copper A center (CU(A)) of subunit 2 and heme A of subunit 1 to the active site in subunit 1, a binuclear center (BNC) formed by heme A3 and copper B (CU(B)). The BNC reduces molecular oxygen to 2 water molecules using 4 electrons from cytochrome c in the IMS and 4 protons from the mitochondrial matrix.
  Evidence for the pathway: by similarity
Member: Cytochrome c oxidase subunit 8B, mitochondrial, UniProt P80983
  Location: Mitochondrion inner membrane; Single-pass membrane protein
  Function: Component of the cytochrome c oxidase, the last enzyme in the mitochondrial electron transport chain which drives oxidative phosphorylation. The respiratory chain contains 3 multisubunit complexes succinate dehydrogenase (complex II, CII), ubiquinol-cytochrome c oxidoreductase (cytochrome b-c1 complex, complex III, CIII) and cytochrome c oxidase (complex IV, CIV), that cooperate to transfer electrons derived from NADH and succinate to molecular oxygen, creating an electrochemical gradient over the inner membrane that drives transmembrane transport and the ATP synthase. Cytochrome c oxidase is the component of the respiratory chain that catalyzes the reduction of oxygen to water. Electrons originating from reduced cytochrome c in the intermembrane space (IMS) are transferred via the dinuclear copper A center (CU(A)) of subunit 2 and heme A of subunit 1 to the active site in subunit 1, a binuclear center (BNC) formed by heme A3 and copper B (CU(B)). The BNC reduces molecular oxygen to 2 water molecules using 4 electrons from cytochrome c in the IMS and 4 protons from the mitochondrial matrix.
  Evidence for the pathway: by similarity
Member: Cytochrome c oxidase subunit 8A, mitochondrial, UniProt P80984
  Location: Mitochondrion inner membrane; Single-pass membrane protein
  Function: Component of the cytochrome c oxidase, the last enzyme in the mitochondrial electron transport chain which drives oxidative phosphorylation. The respiratory chain contains 3 multisubunit complexes succinate dehydrogenase (complex II, CII), ubiquinol-cytochrome c oxidoreductase (cytochrome b-c1 complex, complex III, CIII) and cytochrome c oxidase (complex IV, CIV), that cooperate to transfer electrons derived from NADH and succinate to molecular oxygen, creating an electrochemical gradient over the inner membrane that drives transmembrane transport and the ATP synthase. Cytochrome c oxidase is the component of the respiratory chain that catalyzes the reduction of oxygen to water. Electrons originating from reduced cytochrome c in the intermembrane space (IMS) are transferred via the dinuclear copper A center (CU(A)) of subunit 2 and heme A of subunit 1 to the active site in subunit 1, a binuclear center (BNC) formed by heme A3 and copper B (CU(B)). The BNC reduces molecular oxygen to 2 water molecules using 4 electrons from cytochrome c in the IMS and 4 protons from the mitochondrial matrix.
  Evidence for the pathway: by similarity
Member: Cytochrome c oxidase subunit 4 isoform 1, mitochondrial, UniProt Q9I8U0
  Location: Mitochondrion inner membrane; Single-pass membrane protein
  Function: Component of the cytochrome c oxidase, the last enzyme in the mitochondrial electron transport chain which drives oxidative phosphorylation. The respiratory chain contains 3 multisubunit complexes succinate dehydrogenase (complex II, CII), ubiquinol-cytochrome c oxidoreductase (cytochrome b-c1 complex, complex III, CIII) and cytochrome c oxidase (complex IV, CIV), that cooperate to transfer electrons derived from NADH and succinate to molecular oxygen, creating an electrochemical gradient over the inner membrane that drives transmembrane transport and the ATP synthase. Cytochrome c oxidase is the component of the respiratory chain that catalyzes the reduction of oxygen to water. Electrons originating from reduced cytochrome c in the intermembrane space (IMS) are transferred via the dinuclear copper A center (CU(A)) of subunit 2 and heme A of subunit 1 to the active site in subunit 1, a binuclear center (BNC) formed by heme A3 and copper B (CU(B)). The BNC reduces molecular oxygen to 2 water molecules using 4 electrons from cytochrome c in the IMS and 4 protons from the mitochondrial matrix.
  Evidence for the pathway: by similarity
